Methyl Methanesulfonate
Macaca mulatta, Comparative Toxicogenomics Database, MeSH D008741

Effects on cell and tissue processes:
- Methyl Methanesulfonate results in decreased cellular metabolic process, in Hepatocytes, Cells, Cultured (PMID 34509578)
- Methyl Methanesulfonate results in decreased cellular response to DNA damage stimulus, in Hepatocytes, Cells, Cultured (PMID 34509578)
